MNXR122458: (-)-4'-demethyl-deoxypodophyllotoxin 4-hydroxylase

Reaction: (-)-deoxypodophyllotoxin + a reduced flavin + O2 = (-)-epipodophyllotoxin + an oxidized flavin + H2O
Not balanced or not checked.
Compounds:
- (-)-deoxypodophyllotoxin (MNXM11338; chebi:4429), C22H22O7, charge 0, SMILES COC1=CC([C@@H]2C3=CC4=C(C=C3C[C@H]3COC(=O)[C@@H]32)OCO4)=CC(OC)=C1OC
- a reduced flavin (MNXM728238; chebi:62787), C12H11N4O2*, charge 0, SMILES [*]N1C2=CC(C)=C(C)C=C2NC2=C1NC(=O)NC2=O
- O2 (MNXM735438; chebi:15379), O2, charge 0, SMILES O=O
- (-)-epipodophyllotoxin (MNXM165253; metacycM:CPD-18758), C22H22O8, charge 0, SMILES COC1=CC([C@@H]2C3=C(C=C4OCOC4=C3)[C@@H](O)[C@H]3COC(=O)[C@H]23)=CC(OC)=C1OC
- an oxidized flavin (MNXM729100; chebi:60531), C12H8N4O2*, charge -1, SMILES [*]N1C2=CC(C)=C(C)C=C2N=C2C(=O)[N-]C(=O)N=C21
- H2O (WATER; mnx:WATER), H2O, charge 0, SMILES [H]O[H]
EC numbers: 1.14.14.132 ((-)-4'-demethyl-deoxypodophyllotoxin 4-hydroxylase)

The same reaction in each source database:
- MetaCyc RXN-8737: (-)-deoxypodophyllotoxin + dioxygen + a reduced [NADPH-hemoprotein reductase] => (-)-epipodophyllotoxin + H2O + an oxidized [NADPH-hemoprotein reductase]
